A KEGG ortholog group

Pathways:
MAPK signaling pathway - fly (map04013)
Wnt signaling pathway (map04310)
Notch signaling pathway (map04330)

Diseases:
Oocyte/zygote/embryo maturation arrest (H01897)
Preimplantation embryonic lethality (H02335)

Functional classification:
KEGG Orthology (KO) > Brite Hierarchies > Protein families: signaling and cellular processes > Cytoskeleton proteins
Cytoskeleton proteins > Eukaryotic cytoskeleton proteins > Actin filaments / Microfilaments > Actin-binding proteins > ADF / Cofilin > SCMC complex

The ortholog described above: groucho
KEGG ortholog K04497
Symbol: GRO, TLE

Genes in model organisms:
Homo sapiens (human): TLE7, TLE1, TLE2, TLE3, TLE4, TLE6
Mus musculus (house mouse): Tle7, Tle6, Tle1, Tle2, Tle3, Tle4
Drosophila melanogaster (fruit fly): gro
Caenorhabditis elegans (nematode): unc-37
Rattus norvegicus (rat): Tle7, Tle4, Tle2, Tle6, Tle1, Tle3
Danio rerio (zebrafish): tle3b, tle3a, tle2b, tle2a

Cross-references:
GO: 0070491

References:
Hartley DA et al. A deduced gene product from the Drosophila neurogenic locus, enhancer of split, shows homology to mammalian G-protein beta subunit. Cell 55:785-95 (1988) PMID:3142687
Paroush Z et al. Groucho is required for Drosophila neurogenesis, segmentation, and sex determination and interacts directly with hairy-related bHLH proteins. Cell 79:805-15 (1994) PMID:8001118
Stifani S et al. Human homologs of a Drosophila Enhancer of split gene product define a novel family of nuclear proteins. Nat Genet 2:119-27 (1992) PMID:1303260
